Novel roles of intracrine angiotensin II and signalling mechanisms in kidney cells
Novel roles of intracrine angiotensin II and signalling mechanisms in kidney cells. Jia L Zhuo, et al. J Renin Angiotensin Aldosterone Syst. ;8(1):23-33. PMC2276849, F4

A schematic diagram showing classic and alternative pathways by which extracellular Ang II induces biological actions in proximal tubule cells, namely through activation of cell surface AT1-receptors under acute physiological settings and/or intracellular AT1-receptors (cytoplasmic and nuclear) following endocytosis under pathophysiological conditions. While the classic pathway plays an essential role in the physiological regulation of proximal tubular transport, the alternative pathway may play a critical role in the development of hypertension and Ang II-induced tubulo-interstitial injury.

Candidate Homo sapiens genes, from OCR of the figure and alias matching: REL, NFKB2, RELB, RELA, CA2, AR, NFKB1
